Organism: Homo sapiens
Category: Metabolite Pathway / Metabolic

## Description
Phosphatidylethanolamines (PE) are a class of phospholipids that incorporate a phosphoric acid headgroup into a diacylglycerol backbone. They are the second most abundant phospholipid in eukaryotic cell membranes, and contrary to phosphatidylcholine, it is concentrated with phosphatidylserine in the cell membrane's inner leaflet. In Homo sapiens, there exist two phosphatidylethanolamine biosynthesis pathways. In the visualization, all enzymes that are dark green in colour are membrane-localized. The first pathway synthesizes phosphatidylethanolamine from ethanolamine via the Kennedy pathway. First, the cytosol-localized enzyme choline/ethanolamine kinase catalyzes the conversion of choline into phosphocholine. Second, choline-phosphate cytidylyltransferase, localized to the endoplasmic reticulum membrane, catalyzes the conversion of phosphocholine to CDP-choline. Last, choline/ethanolaminephosphotransferase catalyzes phosphatidylcholine biosynthesis from CDP-choline. It requires either magnesium or manganese ions as cofactors. Phosphatidylethanolamine is also synthesized from phosphatidylserine at the mitochondrial inner membrane by phosphatidylserine decarboxylase. Phosphatidylserine, itself, is synthesized using a base-exchange reaction with phosphatidylcholine. This reaction is catalyzed by phosphatidylserine synthase which is located in the endoplasmic reticulum membrane.

## Reactions
1. PC(11M5/11D3) + L-Serine => Choline + PS(11M5/11D3); catalyst: Phosphatidylserine synthase 1 (PTDSS1); EC 2.7.8.-
2. PS(11M5/11D3) => PE(11M5/11D3) + Carbon dioxide; catalyst: Phosphatidylserine decarboxylase proenzyme (PISD)
3. Ethanolamine + Adenosine triphosphate => Adenosine diphosphate + Hydrogen Ion + O-Phosphoethanolamine; catalyst: Choline kinase alpha (CHKA); EC 2.7.1.82
4. Cytidine triphosphate + O-Phosphoethanolamine => CDP-Ethanolamine + Pyrophosphate; catalyst: Ethanolamine-phosphate cytidylyltransferase (PCYT2); EC 2.7.7.14
5. CDP-Ethanolamine + DG(11M5/11D3/0:0) => Cytidine monophosphate + PE(11M5/11D3); catalyst: Choline/ethanolaminephosphotransferase 1 (CEPT1)

## Linked pathways
Phosphatidylcholine Biosynthesis via PC(11M5/11D3)

## Proteins
Phosphatidylserine synthase 1 (PTDSS1, P48651); Phosphatidylserine decarboxylase proenzyme (PISD, Q9UG56); Ethanolamine-phosphate cytidylyltransferase (PCYT2, Q99447); Choline/ethanolaminephosphotransferase 1 (CEPT1, Q9Y6K0); Choline kinase alpha (CHKA, P35790)

## Metabolites
Adenosine diphosphate; Adenosine triphosphate; CDP-Ethanolamine; Carbon dioxide; Choline; Cytidine monophosphate; Cytidine triphosphate; DG(11M5/11D3/0:0); Ethanolamine; Hydrogen Ion; L-Serine; O-Phosphoethanolamine; PC(11M5/11D3); PE(11M5/11D3); PS(11M5/11D3); Pyrophosphate

## References
PMID 22791820, PMID 10893425, PMID 19915674, PMID 1618328, PMID 16554811, PMID 15489334, PMID 9083101, PMID 14702039

Pathway: Phosphatidylethanolamine Biosynthesis PE(11M5/11D3) (SMP0030376, PW031258)